Lysine biosynthesis in Cereibacter sphaeroides
Subsystem of Imam2011_RhodobacterSphaeroides_MetabolicNetwork (BioModels MODEL1106220000), a genome-scale metabolic model of Cereibacter sphaeroides. It holds 7 reactions and 12 genes.

- L-Aspartate4-semialdehyde + Orthophosphate + NADP <-> 4-Phospho-L-aspartate + NADPH + H in the cytosol. aspartate-semialdehyde dehydrogenase, encoded by RSP_1376.
- L-Aspartate4-semialdehyde + Pyruvate -> L-2,3-Dihydrodipicolinate + 2 H2O + H in the cytosol. dihydrodipicolinate synthase, encoded by RSP_0882 or RSP_4002 or RSP_3456 or RSP_3408.
- 2,3,4,5-Tetrahydrodipicolinate + NAD <-> L-2,3-Dihydrodipicolinate + NADH + H in the cytosol. dihydrodipicolinate reductase, encoded by RSP_1105.
- Succinyl-CoA + 2,3,4,5-Tetrahydrodipicolinate + H2O <-> CoA + N-Succinyl-2-L-amino-6-oxoheptanedioate in the cytosol. 2,3,4,5-tetrahydropyridine-2,6-carboxylate N-succinyltransferase, encoded by RSP_1131.
- N-Succinyl-LL-2,6-diaminoheptanedioate + H2O <-> Succinate + LL-2,6-Diaminoheptanedioate in the cytosol. succinyl-diaminopimelate desuccinylase, encoded by RSP_1128 or RSP_1758 or RSP_3695.
- LL-2,6-Diaminoheptanedioate <-> meso-2,6-Diaminoheptanedioate in the cytosol. diaminopimelate epimerase, encoded by RSP_0936.
- meso-2,6-Diaminoheptanedioate + H -> L-Lysine + CO2 in the cytosol. diaminopimelate decarboxylase, encoded by RSP_0729.

Genes: RSP_1376, RSP_0882, RSP_4002, RSP_3456, RSP_3408, RSP_1105, RSP_1131, RSP_1128, RSP_1758, RSP_3695, RSP_0936, RSP_0729